Organism: Nostoc sp. (strain PCC 7120 / SAG 25.82 / UTEX 2576)

Member: S-adenosylmethionine:tRNA ribosyltransferase-isomerase, gene queA (alr1798), UniProt Q8YW18, EC 2.4.99.17
  7-aminomethyl-7-carbaguanosine(34) in tRNA + S-adenosyl-L-methionine = epoxyqueuosine(34) in tRNA + adenine + L-methionine + 2 H(+) [RHEA:32155]
  Location: Cytoplasm
  Evidence for the pathway: by sequence model
Member: NADPH-dependent 7-cyano-7-deazaguanine reductase, gene queF (all1162), UniProt Q8YXQ0, EC 1.7.1.13
  7-aminomethyl-7-carbaguanine + 2 NADP(+) = 7-cyano-7-carbaguanine + 2 NADPH + 3 H(+) [RHEA:13409]
  Location: Cytoplasm
  Function: Catalyzes the NADPH-dependent reduction of 7-cyano-7-deazaguanine (preQ0) to 7-aminomethyl-7-deazaguanine (preQ1).
  Evidence for the pathway: by sequence model
Member: Queuine tRNA-ribosyltransferase, gene tgt (alr1885), UniProt Q8YVT9, EC 2.4.2.29
  7-aminomethyl-7-carbaguanine + guanosine(34) in tRNA = 7-aminomethyl-7-carbaguanosine(34) in tRNA + guanine [RHEA:24104]
  Cofactors: Zn(2+)
  Evidence for the pathway: by sequence model

Pathway: tRNA-queuosine biosynthesis (trna modification) in Nostoc sp. (strain PCC 7120 / SAG 25.82 / UTEX 2576).
